MNXR202528: reaction in the MetaNetX namespace

Reaction: butanal (MNXM1017) + NADH (MNXM10) + H(+) (MNXM1) + NH4(+) (MNXM729302) = butylamine (MNXM739747) + NAD(+) (MNXM8) + H2O (WATER)
Mass and charge balanced.

The same reaction in each source database:
- Rhea 76827: butylamine + NAD(+) + H2O = butanal + NH4(+) + NADH + H(+)
